Dietary Fats
Oryctolagus cuniculus, Comparative Toxicogenomics Database, MeSH D004041

Dietary Fats results in increased expression of mRNA:
- ACTA2, AR, CD4, CD8A, CXCL8, ESR1, ESR2, GATA3, IL1B, IL6, PTGS2, RHOA, ROCK1, ROCK2, RORC, STEAP4, TAGLN, TBX3, TGFB1, TLR2, TLR4, TNF (PMID 22010203)
- IL10, IL13, IL18 (PMID 30639268)
- CXCL10, IFNG (PMID 29372034)

Dietary Fats results in increased expression of protein:
- CXCL10, IFNG, IL6, MMP9, RELA, TNF (PMID 29372034)
- VEGFA, VWF (PMID 19802540)
- MPO (PMID 26453564)

Dietary Fats results in increased secretion of protein:
- IL1B, IL6, TNF (PMID 24377894)

Interactions in context:
- Testosterone inhibits the reaction [Dietary Fats results in increased expression of ACTA2 mRNA] (PMID 22010203)
- Testosterone inhibits the reaction [Dietary Fats results in increased expression of AR mRNA] (PMID 22010203)
- Testosterone inhibits the reaction [Dietary Fats results in increased expression of CD4 mRNA] (PMID 22010203)
- Testosterone inhibits the reaction [Dietary Fats results in increased expression of CD8A mRNA] (PMID 22010203)
- Dietary Fats results in increased expression of and results in increased secretion of CRP protein (PMID 19802540)
- Simvastatin inhibits the reaction [Dietary Fats results in increased expression of and results in increased secretion of CRP protein] (PMID 19802540)
- xiongshao inhibits the reaction [Dietary Fats results in increased expression of and results in increased secretion of CRP protein] (PMID 19802540)
- protosappanin A inhibits the reaction [Dietary Fats results in increased expression of CXCL10 mRNA] (PMID 29372034)
- protosappanin A inhibits the reaction [Dietary Fats results in increased expression of CXCL10 protein] (PMID 29372034)
- Rosuvastatin Calcium inhibits the reaction [Dietary Fats results in increased expression of CXCL10 mRNA] (PMID 29372034)
- Rosuvastatin Calcium inhibits the reaction [Dietary Fats results in increased expression of CXCL10 protein] (PMID 29372034)
- Testosterone inhibits the reaction [Dietary Fats results in increased expression of CXCL8 mRNA] (PMID 22010203)
- Testosterone inhibits the reaction [Dietary Fats results in increased expression of ESR1 mRNA] (PMID 22010203)
- Testosterone inhibits the reaction [Dietary Fats results in increased expression of GATA3 mRNA] (PMID 22010203)
- protosappanin A inhibits the reaction [Dietary Fats results in increased expression of IFNG mRNA] (PMID 29372034)
- protosappanin A inhibits the reaction [Dietary Fats results in increased expression of IFNG protein] (PMID 29372034)
- Rosuvastatin Calcium inhibits the reaction [Dietary Fats results in increased expression of IFNG mRNA] (PMID 29372034)
- Rosuvastatin Calcium inhibits the reaction [Dietary Fats results in increased expression of IFNG protein] (PMID 29372034)
- Resveratrol inhibits the reaction [Dietary Fats results in increased secretion of IL1B protein] (PMID 24377894)
- Testosterone inhibits the reaction [Dietary Fats results in increased expression of IL1B mRNA] (PMID 22010203)
- protosappanin A inhibits the reaction [Dietary Fats results in increased expression of IL6 protein] (PMID 29372034)
- Resveratrol inhibits the reaction [Dietary Fats results in increased secretion of IL6 protein] (PMID 24377894)
- Rosuvastatin Calcium inhibits the reaction [Dietary Fats results in increased expression of IL6 protein] (PMID 29372034)
- Testosterone inhibits the reaction [Dietary Fats results in increased expression of IL6 mRNA] (PMID 22010203)
- protosappanin A inhibits the reaction [Dietary Fats results in increased expression of MMP9 protein] (PMID 29372034)
- Rosuvastatin Calcium inhibits the reaction [Dietary Fats results in increased expression of MMP9 protein] (PMID 29372034)
- Simvastatin inhibits the reaction [Dietary Fats results in increased expression of MPO protein] (PMID 26453564)
- xiongshao inhibits the reaction [Dietary Fats results in increased expression of MPO protein] (PMID 26453564)
- Testosterone inhibits the reaction [Dietary Fats results in increased expression of PTGS2 mRNA] (PMID 22010203)
- protosappanin A inhibits the reaction [Dietary Fats results in increased expression of RELA protein] (PMID 29372034)
- Rosuvastatin Calcium inhibits the reaction [Dietary Fats results in increased expression of RELA protein] (PMID 29372034)
- Testosterone inhibits the reaction [Dietary Fats results in increased expression of RHOA mRNA] (PMID 22010203)
- Testosterone inhibits the reaction [Dietary Fats results in increased expression of ROCK1 mRNA] (PMID 22010203)
- Testosterone inhibits the reaction [Dietary Fats results in increased expression of RORC mRNA] (PMID 22010203)
- Testosterone inhibits the reaction [Dietary Fats results in increased expression of STEAP4 mRNA] (PMID 22010203)
- Testosterone inhibits the reaction [Dietary Fats results in increased expression of TAGLN mRNA] (PMID 22010203)
- Testosterone inhibits the reaction [Dietary Fats results in increased expression of TBX3 mRNA] (PMID 22010203)
- Testosterone inhibits the reaction [Dietary Fats results in increased expression of TGFB1 mRNA] (PMID 22010203)
- Testosterone inhibits the reaction [Dietary Fats results in increased expression of TLR2 mRNA] (PMID 22010203)
- Testosterone inhibits the reaction [Dietary Fats results in increased expression of TLR4 mRNA] (PMID 22010203)
- protosappanin A inhibits the reaction [Dietary Fats results in increased expression of TNF protein] (PMID 29372034)
- Resveratrol inhibits the reaction [Dietary Fats results in increased secretion of TNF protein] (PMID 24377894)
- Rosuvastatin Calcium inhibits the reaction [Dietary Fats results in increased expression of TNF protein] (PMID 29372034)
- Testosterone inhibits the reaction [Dietary Fats results in increased expression of TNF mRNA] (PMID 22010203)
- Simvastatin inhibits the reaction [Dietary Fats results in increased expression of VEGFA protein] (PMID 19802540)
- xiongshao inhibits the reaction [Dietary Fats results in increased expression of VEGFA protein] (PMID 19802540)
- Simvastatin inhibits the reaction [Dietary Fats results in increased expression of VWF protein] (PMID 19802540)
- xiongshao inhibits the reaction [Dietary Fats results in increased expression of VWF protein] (PMID 19802540)

Effects on cell and tissue processes:
- Dietary Fats affects cholesterol homeostasis, in Serum (PMID 19802540, 26453564)
- Dietary Fats affects cholesterol homeostasis, in Aorta, Thoracic (PMID 26453564)
- [Dietary Fats affects cholesterol homeostasis] which affects the abundance of Cholesterol, HDL, in Serum (PMID 29372034)
- [Dietary Fats affects cholesterol homeostasis] which affects the abundance of Cholesterol, LDL, in Serum (PMID 29372034)
- protosappanin A inhibits the reaction [[Dietary Fats affects cholesterol homeostasis] which affects the abundance of Cholesterol, HDL], in Serum (PMID 29372034)
- protosappanin A inhibits the reaction [[Dietary Fats affects cholesterol homeostasis] which affects the abundance of Cholesterol, LDL], in Serum (PMID 29372034)
- Rosuvastatin Calcium inhibits the reaction [[Dietary Fats affects cholesterol homeostasis] which affects the abundance of Cholesterol, HDL], in Serum (PMID 29372034)
- Rosuvastatin Calcium inhibits the reaction [[Dietary Fats affects cholesterol homeostasis] which affects the abundance of Cholesterol, LDL], in Serum (PMID 29372034)
- Simvastatin inhibits the reaction [Dietary Fats affects cholesterol homeostasis], in Serum (PMID 19802540)
- xiongshao inhibits the reaction [Dietary Fats affects cholesterol homeostasis], in Serum (PMID 19802540, 26453564)
- xiongshao inhibits the reaction [Dietary Fats affects cholesterol homeostasis], in Aorta, Thoracic (PMID 26453564)
- Dietary Fats results in increased positive regulation of cholesterol biosynthetic process, in Serum (PMID 26453564)
- Dietary Fats results in increased positive regulation of cholesterol biosynthetic process, in Aorta, Thoracic (PMID 26453564)
- Simvastatin inhibits the reaction [Dietary Fats results in increased positive regulation of cholesterol biosynthetic process], in Serum (PMID 26453564)
- xiongshao inhibits the reaction [Dietary Fats results in increased positive regulation of cholesterol biosynthetic process], in Serum (PMID 26453564)
- xiongshao inhibits the reaction [Dietary Fats results in increased positive regulation of cholesterol biosynthetic process], in Aorta, Thoracic (PMID 26453564)
- Dietary Fats affects positive regulation of cytokine production involved in inflammatory response, in Serum (PMID 24377894)
- Resveratrol inhibits the reaction [Dietary Fats affects positive regulation of cytokine production involved in inflammatory response], in Serum (PMID 24377894)
- Dietary Fats affects positive regulation of ERK1 and ERK2 cascade (PMID 24377894)
- Resveratrol inhibits the reaction [Dietary Fats affects positive regulation of ERK1 and ERK2 cascade] (PMID 24377894)
- Dietary Fats affects positive regulation of I-kappaB kinase/NF-kappaB signaling (PMID 24377894)
- Resveratrol inhibits the reaction [Dietary Fats affects positive regulation of I-kappaB kinase/NF-kappaB signaling] (PMID 24377894)
- Dietary Fats affects positive regulation of interleukin-1 beta production, in Serum (PMID 24377894)
- Resveratrol inhibits the reaction [Dietary Fats affects positive regulation of interleukin-1 beta production], in Serum (PMID 24377894)
- Dietary Fats affects positive regulation of interleukin-6 production, in Serum (PMID 24377894)
- Resveratrol inhibits the reaction [Dietary Fats affects positive regulation of interleukin-6 production], in Serum (PMID 24377894)
- Dietary Fats affects positive regulation of JNK cascade (PMID 24377894)
- Resveratrol inhibits the reaction [Dietary Fats affects positive regulation of JNK cascade] (PMID 24377894)
- Dietary Fats results in increased positive regulation of lipid storage, in Liver (PMID 30639268)
- Dietary Fats affects positive regulation of p38MAPK cascade (PMID 24377894)
- Resveratrol inhibits the reaction [Dietary Fats affects positive regulation of p38MAPK cascade] (PMID 24377894)
- Dietary Fats affects positive regulation of tumor necrosis factor production, in Serum (PMID 24377894)
- Resveratrol inhibits the reaction [Dietary Fats affects positive regulation of tumor necrosis factor production], in Serum (PMID 24377894)
- [Dietary Fats affects triglyceride homeostasis] which affects the abundance of Triglycerides, in Serum (PMID 29372034)
- protosappanin A inhibits the reaction [[Dietary Fats affects triglyceride homeostasis] which affects the abundance of Triglycerides], in Serum (PMID 29372034)
- Rosuvastatin Calcium inhibits the reaction [[Dietary Fats affects triglyceride homeostasis] which affects the abundance of Triglycerides], in Serum (PMID 29372034)
